fludarabine
Homo sapiens, Comparative Toxicogenomics Database, MeSH C024352

Fludarabine results in increased expression of mRNA:
- CDKN1A, GDF15, PCNA (PMID 16439677)
- BBC3, ZMAT3 (PMID 16439685)
- FAS (PMID 11675354)
- MMP9 (PMID 24956101)
- PTEN (PMID 21801466)
- TNFRSF10B (PMID 18092340)

Fludarabine results in increased activity of protein:
- AKT1, MAP2K1, MAP2K2 (PMID 15059916)
- CASP3, CASP8 (PMID 11675354)

Fludarabine results in decreased expression of protein:
- BCL2L1, MCL1 (PMID 24956101)
- HIF1A (PMID 15213310)

Fludarabine results in decreased expression of mRNA:
- HIF1A, VEGFA (PMID 15213310)
- DNMT1 (PMID 21801466)

Fludarabine results in increased expression of protein:
- TNFRSF10B, TP53 (PMID 18092340)
- H2AX (PMID 18852132)

Fludarabine results in decreased phosphorylation of protein:
- MAPK1, MAPK3 (PMID 15213310)

Fludarabine results in increased cleavage of protein:
- CASP8 (PMID 15516989)

Fludarabine results in decreased methylation of promoter:
- PTEN (PMID 21801466)

Fludarabine affects the expression of mRNA:
- TNFRSF10A (PMID 14614459)

Fludarabine affects the expression of protein:
- TNFRSF10B (PMID 14614459)

Fludarabine results in decreased activity of protein:
- XRCC6 (PMID 18852132)

Interactions in context:
- [LAQ824 co-treated with fludarabine] results in increased expression of ACTB mRNA (PMID 18852132)
- [fludarabine co-treated with entinostat] results in increased secretion of AIFM1 protein (PMID 15059916)
- [LAQ824 co-treated with fludarabine] affects the localization of AIFM1 protein (PMID 18852132)
- fludarabine results in decreased phosphorylation of and results in decreased activity of AKT1 protein (PMID 15213310)
- [Clofarabine co-treated with fludarabine co-treated with Busulfan] results in increased cleavage of ANP32B protein (PMID 20933509)
- [Clofarabine co-treated with fludarabine co-treated with Busulfan] results in increased phosphorylation of ATM protein (PMID 20933509)
- BAK1 protein affects the susceptibility to [LAQ824 co-treated with fludarabine] (PMID 18852132)
- [LAQ824 co-treated with fludarabine] results in increased activity of BAK1 protein (PMID 18852132)
- BCL2 affects the reaction [fludarabine results in increased cleavage of and results in increased activity of CASP9 protein] (PMID 15516989)
- BCL2 inhibits the reaction [fludarabine results in increased cleavage of and results in increased activity of CASP3 protein] (PMID 15516989)
- BCL2 inhibits the reaction [fludarabine results in increased cleavage of CASP8 protein] (PMID 15516989)
- MMP9 protein inhibits the reaction [fludarabine results in decreased expression of BCL2L1 protein] (PMID 24956101)
- [fludarabine co-treated with TNFSF10 protein] results in increased expression of BID protein (PMID 12780785)
- [LAQ824 co-treated with fludarabine] results in increased activity of BID protein (PMID 18852132)
- [LAQ824 co-treated with fludarabine] results in decreased expression of BRCA1 mRNA (PMID 18852132)
- CASP2 protein affects the susceptibility to [LAQ824 co-treated with fludarabine] (PMID 18852132)
- [LAQ824 co-treated with fludarabine] results in increased activity of CASP2 protein (PMID 18852132)
- [LAQ824 co-treated with fludarabine] results in increased cleavage of CASP2 protein (PMID 18852132)
- SOD2 protein affects the reaction [[LAQ824 co-treated with fludarabine] results in increased cleavage of and results in increased activity of CASP2 protein] (PMID 18852132)
- [2-(4-morpholinyl)-8-phenyl-4H-1-benzopyran-4-one co-treated with fludarabine] results in increased cleavage of CASP3 protein (PMID 15850772)
- Boc-D-FMK inhibits the reaction [[fludarabine co-treated with 2-(4-morpholinyl)-8-phenyl-4H-1-benzopyran-4-one] results in increased cleavage of CASP3 protein] (PMID 15850772)
- [Clofarabine co-treated with fludarabine co-treated with Busulfan] results in increased cleavage of CASP3 protein (PMID 20933509)
- [fludarabine co-treated with TNFSF10 protein] results in increased activity of CASP3 protein (PMID 12780785)
- fludarabine results in increased cleavage of and results in increased activity of CASP3 protein (PMID 15516989)
- [LAQ824 co-treated with fludarabine] results in increased activity of CASP3 protein (PMID 18852132)
- MAP2K1 protein inhibits the reaction [[2-(4-morpholinyl)-8-phenyl-4H-1-benzopyran-4-one co-treated with fludarabine] results in increased cleavage of CASP3 protein] (PMID 15850772)
- pyrazolanthrone inhibits the reaction [[fludarabine co-treated with 2-(4-morpholinyl)-8-phenyl-4H-1-benzopyran-4-one] results in increased cleavage of CASP3 protein] (PMID 15850772)
- [LAQ824 co-treated with fludarabine] results in increased activity of CASP7 protein (PMID 18852132)
- [2-(4-morpholinyl)-8-phenyl-4H-1-benzopyran-4-one co-treated with fludarabine] results in increased cleavage of CASP8 protein (PMID 15850772)
- benzoylcarbonyl-aspartyl-glutamyl-valyl-aspartyl-fluoromethyl ketone inhibits the reaction [fludarabine results in increased cleavage of CASP8 protein] (PMID 15516989)
- [fludarabine co-treated with TNFSF10 protein] results in increased activity of CASP8 protein (PMID 12780785)
- [LAQ824 co-treated with fludarabine] results in increased activity of CASP8 protein (PMID 18852132)
- [Valproic Acid co-treated with fludarabine] results in increased cleavage of CASP8 protein (PMID 19006566)
- [2-(4-morpholinyl)-8-phenyl-4H-1-benzopyran-4-one co-treated with fludarabine] results in increased cleavage of CASP9 protein (PMID 15850772)
- [Clofarabine co-treated with fludarabine co-treated with Busulfan] results in increased cleavage of CASP9 protein (PMID 20933509)
- fludarabine results in increased cleavage of and results in increased activity of CASP9 protein (PMID 15516989)
- [LAQ824 co-treated with fludarabine] results in increased activity of CASP9 protein (PMID 18852132)
- [fludarabine co-treated with entinostat] results in decreased expression of CCNA2 protein (PMID 15059916)
- [fludarabine co-treated with entinostat] results in decreased expression of CCND1 protein (PMID 15059916)
- [fludarabine co-treated with entinostat] results in decreased phosphorylation of and results in increased degradation of CCND1 protein (PMID 15059916)
- [fludarabine co-treated with entinostat] results in decreased expression of CCNE1 protein (PMID 15059916)
- [Clofarabine co-treated with fludarabine co-treated with Busulfan] results in increased phosphorylation of CDC25B protein (PMID 20933509)
- Cholecalciferol promotes the reaction [fludarabine results in increased expression of CDKN1A mRNA] (PMID 21801466)
- [Clofarabine co-treated with fludarabine co-treated with Busulfan] results in increased expression of CDKN1A protein (PMID 20933509)
- [fludarabine co-treated with Cytarabine co-treated with Docetaxel] results in increased expression of CDKN1A protein (PMID 9703875)
- fludarabine promotes the reaction [Resveratrol results in increased expression of CDKN1A mRNA] (PMID 21801466)
- Resveratrol promotes the reaction [fludarabine results in increased expression of CDKN1A mRNA] (PMID 21801466)
- [fludarabine co-treated with entinostat] results in decreased expression of CDKN1B protein (PMID 15059916)
- [Clofarabine co-treated with fludarabine co-treated with Busulfan] results in increased phosphorylation of CHEK1 protein (PMID 20933509)
- [LAQ824 co-treated with fludarabine] results in decreased expression of CHEK1 mRNA (PMID 18852132)
- [Clofarabine co-treated with fludarabine co-treated with Busulfan] results in increased phosphorylation of CHEK2 protein (PMID 20933509)
- [Clofarabine co-treated with fludarabine] results in increased phosphorylation of CHEK2 protein (PMID 20933509)
- [fludarabine co-treated with entinostat] results in increased secretion of CYCS protein (PMID 15059916)
- [LAQ824 co-treated with fludarabine] affects the localization of CYCS protein (PMID 18852132)
- [fludarabine co-treated with entinostat] results in increased secretion of DIABLO protein (PMID 15059916)
- [LAQ824 co-treated with fludarabine] affects the localization of DIABLO protein (PMID 18852132)
- [LAQ824 co-treated with fludarabine] results in decreased expression of EXO1 mRNA (PMID 18852132)
- [LAQ824 co-treated with fludarabine] results in decreased expression of FEN1 mRNA (PMID 18852132)
- [LAQ824 co-treated with fludarabine] affects the localization of H1-2 protein (PMID 18852132)
- Acetylcysteine inhibits the reaction [[fludarabine co-treated with LAQ824] results in increased expression of H2AX protein] (PMID 18852132)
- [Clofarabine co-treated with fludarabine co-treated with Busulfan] results in increased expression of H2AX protein (PMID 20933509)
- [fludarabine co-treated with LAQ824] results in increased expression of H2AX protein (PMID 18852132)
- manganese(III)-tetrakis(4-benzoic acid)porphyrin inhibits the reaction [[fludarabine co-treated with LAQ824] results in increased expression of H2AX protein] (PMID 18852132)
- [fludarabine co-treated with entinostat] results in increased acetylation of H3-4 protein (PMID 15059916)
- [fludarabine co-treated with entinostat] results in increased acetylation of H4C16 protein (PMID 15059916)
- [2-(4-morpholinyl)-8-phenyl-4H-1-benzopyran-4-one co-treated with fludarabine] results in increased phosphorylation of JUN protein (PMID 15850772)
- [LAQ824 co-treated with fludarabine] results in decreased expression of LIG1 mRNA (PMID 18852132)
- [2-(4-morpholinyl)-8-phenyl-4H-1-benzopyran-4-one co-treated with fludarabine] results in decreased phosphorylation of MAPK1 protein (PMID 15850772)
- [2-(4-morpholinyl)-8-phenyl-4H-1-benzopyran-4-one co-treated with fludarabine] results in decreased phosphorylation of MAPK3 protein (PMID 15850772)
- [fludarabine co-treated with entinostat] results in increased expression of MCL1 protein (PMID 15059916)
- MMP9 protein inhibits the reaction [fludarabine results in decreased expression of MCL1 protein] (PMID 24956101)
- fludarabine results in increased expression of and affects the localization of MMP9 protein (PMID 24956101)
- MMP9 protein results in decreased susceptibility to fludarabine (PMID 24956101)
- [Clofarabine co-treated with fludarabine co-treated with Busulfan] results in decreased expression of MYC protein (PMID 20933509)
- [LAQ824 co-treated with fludarabine] results in decreased expression of NBN mRNA (PMID 18852132)
- [Clofarabine co-treated with fludarabine co-treated with Busulfan] results in increased cleavage of PARP1 protein (PMID 20933509)
- [fludarabine co-treated with TNFSF10 protein] results in increased cleavage of PARP1 protein (PMID 12780785)
- [LAQ824 co-treated with fludarabine] results in decreased expression of PNKP mRNA (PMID 18852132)
- fludarabine promotes the reaction [Resveratrol results in decreased methylation of PTEN promoter] (PMID 21801466)
- fludarabine promotes the reaction [Tretinoin results in decreased methylation of PTEN promoter] (PMID 21801466)
- Resveratrol promotes the reaction [fludarabine results in decreased methylation of PTEN promoter] (PMID 21801466)
- [LAQ824 co-treated with fludarabine] results in decreased expression of RAD50 protein (PMID 18852132)
- [LAQ824 co-treated with fludarabine] results in decreased expression of RAD51 mRNA (PMID 18852132)
- [Clofarabine co-treated with fludarabine co-treated with Busulfan] results in increased phosphorylation of SMC1A protein (PMID 20933509)
- [Clofarabine co-treated with fludarabine co-treated with Busulfan] results in increased phosphorylation of SMC3 protein (PMID 20933509)
- [LAQ824 co-treated with fludarabine] results in increased expression of SOD2 protein (PMID 18852132)
- SOD2 protein results in decreased susceptibility to [LAQ824 co-treated with fludarabine] (PMID 18852132)
- [fludarabine co-treated with Cytarabine co-treated with Docetaxel] results in increased expression of TP53 protein (PMID 9703875)
- fludarabine results in increased expression of and results in increased phosphorylation of TP53 protein (PMID 16439677)
- TP53 protein affects the susceptibility to fludarabine (PMID 17226861)
- [LAQ824 co-treated with fludarabine] results in increased expression of TXNIP protein (PMID 18852132)
- [LAQ824 co-treated with fludarabine] results in decreased expression of UNG mRNA (PMID 18852132)
- [Clofarabine co-treated with fludarabine co-treated with Busulfan] results in decreased expression of XIAP protein (PMID 20933509)
- [fludarabine co-treated with entinostat] results in increased expression of XIAP protein (PMID 15059916)
- [LAQ824 co-treated with fludarabine] results in decreased expression of XPA mRNA (PMID 18852132)
- [LAQ824 co-treated with fludarabine] results in decreased expression of XRCC2 mRNA (PMID 18852132)
- [LAQ824 co-treated with fludarabine] results in decreased expression of XRCC5 protein (PMID 18852132)
- [LAQ824 co-treated with fludarabine] results in decreased activity of XRCC6 protein (PMID 18852132)
- [LAQ824 co-treated with fludarabine] results in increased acetylation of XRCC6 protein (PMID 18852132)

Effects on cell and tissue processes:
- [fludarabine co-treated with Cytarabine co-treated with Docetaxel] results in increased apoptotic DNA fragmentation, in Tumor Cells, Cultured (PMID 9703875)
- [fludarabine co-treated with Mitoxantrone] results in increased apoptotic DNA fragmentation, in Blood, Lymphocytes (PMID 8786328)
- fludarabine results in increased apoptotic DNA fragmentation, in Jurkat Cells (PMID 15516989)
- fludarabine results in increased apoptotic DNA fragmentation, in T-Lymphocytes, Cell Line, Tumor (PMID 15516989)
- [2-(4-morpholinyl)-8-phenyl-4H-1-benzopyran-4-one co-treated with fludarabine] results in increased apoptotic process, in Jurkat Cells (PMID 15850772)
- 2-(4-morpholinyl)-8-phenyl-4H-1-benzopyran-4-one promotes the reaction [fludarabine results in increased apoptotic process], in Jurkat Cells (PMID 15850772)
- 2-(4-morpholinyl)-8-phenyl-4H-1-benzopyran-4-one promotes the reaction [fludarabine results in increased apoptotic process], in U937 Cells (PMID 15850772)
- Acetylcysteine inhibits the reaction [Valproic Acid promotes the reaction [fludarabine results in increased apoptotic process]], in B-Lymphocytes, Tumor Cells, Cultured (PMID 19006566)
- BCL2 inhibits the reaction [fludarabine results in increased apoptotic process], in Jurkat Cells (PMID 15516989)
- benzyloxycarbonyl-isoleucyl-glutamyl-threonyl-aspartic acid fluoromethyl ketone inhibits the reaction [Valproic Acid promotes the reaction [fludarabine results in increased apoptotic process]], in B-Lymphocytes, Tumor Cells, Cultured (PMID 19006566)
- Boc-D-FMK inhibits the reaction [[fludarabine co-treated with 2-(4-morpholinyl)-8-phenyl-4H-1-benzopyran-4-one] results in increased apoptotic process], in Jurkat Cells (PMID 15850772)
- CD40LG protein inhibits the reaction [Dasatinib promotes the reaction [fludarabine results in increased apoptotic process]], in Lymphocytes, Tumor Cells, Cultured (PMID 20634492)
- [Dasatinib co-treated with fludarabine] results in increased apoptotic process, in Lymphocytes, Cell Line, Tumor (PMID 18550857)
- Dasatinib promotes the reaction [fludarabine results in increased apoptotic process], in Lymphocytes, Tumor Cells, Cultured (PMID 20634492)
- [Docetaxel co-treated with Cytarabine] promotes the reaction [fludarabine results in increased apoptotic process], in Tumor Cells, Cultured (PMID 9703875)
- [[fludarabine co-treated with Cytarabine] co-treated with CSF3 protein] results in increased apoptotic process, in Tumor Cells, Cultured (PMID 7528855)
- [fludarabine co-treated with Cytarabine co-treated with Docetaxel] results in increased apoptotic process, in Tumor Cells, Cultured (PMID 9703875)
- [fludarabine co-treated with Cytarabine] results in increased apoptotic process, in Tumor Cells, Cultured (PMID 7528855, 9703875)
- [fludarabine co-treated with TNFSF10 protein] results in increased apoptotic process, in Tumor Cells, Cultured (PMID 12780785)
- fludarabine promotes the reaction [nutlin 3 results in increased apoptotic process], in B-Lymphocytes, Tumor Cells, Cultured (PMID 16439677)
- fludarabine promotes the reaction [[Orlistat results in decreased activity of LPL protein] which results in increased apoptotic process], in B-Lymphocytes, Tumor Cells, Cultured (PMID 18079738)
- fludarabine results in increased apoptotic process, in Jurkat Cells (PMID 15516989, 15850772)
- fludarabine results in increased apoptotic process, in Lymphocytes, Tumor Cells, Cultured (PMID 20634492)
- fludarabine results in increased apoptotic process, in B-Lymphocytes, Tumor Cells, Cultured (PMID 19006566, 21750559)
- fludarabine results in increased apoptotic process, in Myeloid Cells, Tumor Cells, Cultured (PMID 9107100)
- MAP2K1 protein inhibits the reaction [[2-(4-morpholinyl)-8-phenyl-4H-1-benzopyran-4-one co-treated with fludarabine] results in increased apoptotic process], in Jurkat Cells (PMID 15850772)
- MCL1 protein inhibits the reaction [fludarabine results in increased apoptotic process], in B-Lymphocytes, Tumor Cells, Cultured (PMID 21750559)
- pyrazolanthrone inhibits the reaction [[fludarabine co-treated with 2-(4-morpholinyl)-8-phenyl-4H-1-benzopyran-4-one] results in increased apoptotic process], in Jurkat Cells (PMID 15850772)
- Quercetin promotes the reaction [fludarabine results in increased apoptotic process], in U937 Cells (PMID 21750559)
- [Simvastatin co-treated with fludarabine] results in increased apoptotic process, in Lymphocytes, Tumor Cells, Cultured (PMID 20499237)
- Sirolimus promotes the reaction [fludarabine results in increased apoptotic process], in Jurkat Cells (PMID 15850772)
- Sirolimus promotes the reaction [fludarabine results in increased apoptotic process], in U937 Cells (PMID 15850772)
- Valproic Acid promotes the reaction [fludarabine results in increased apoptotic process], in B-Lymphocytes, Tumor Cells, Cultured (PMID 19006566)
- [Vorinostat co-treated with fludarabine] results in increased apoptotic process, in Lymphocytes, Tumor Cells, Cultured (PMID 20145270)
- Wortmannin promotes the reaction [fludarabine results in increased apoptotic process], in Jurkat Cells (PMID 15850772)
- Wortmannin promotes the reaction [fludarabine results in increased apoptotic process], in U937 Cells (PMID 15850772)
- fludarabine results in increased cell death, in Thorax, Cell Line, Tumor (PMID 24518598)
- fludarabine results in increased positive regulation of apoptotic process, in Precursor Cells, B-Lymphoid, Cell Line, Tumor (PMID 24956101)
- MMP9 protein inhibits the reaction [fludarabine results in increased positive regulation of apoptotic process], in Precursor Cells, B-Lymphoid, Cell Line, Tumor (PMID 24956101)
- Cholecalciferol promotes the reaction [fludarabine results in increased positive regulation of cell death], in MCF-7 Cells (PMID 21801466)
- fludarabine promotes the reaction [Cholecalciferol results in increased positive regulation of cell death], in MCF-7 Cells (PMID 21801466)
- fludarabine promotes the reaction [Resveratrol results in increased positive regulation of cell death], in MCF-7 Cells (PMID 21801466)
- fludarabine promotes the reaction [Tretinoin results in increased positive regulation of cell death], in MCF-7 Cells (PMID 21801466)
- fludarabine results in increased positive regulation of cell death, in Mammary Glands, Human, Cell Line, Tumor (PMID 21801466)
- Resveratrol promotes the reaction [fludarabine results in increased positive regulation of cell death], in MCF-7 Cells (PMID 21801466)
- Tretinoin promotes the reaction [fludarabine results in increased positive regulation of cell death], in MCF-7 Cells (PMID 21801466)
- fludarabine results in increased positive regulation of protein localization to plasma membrane, in Precursor Cells, B-Lymphoid, Cell Line, Tumor (PMID 24956101)
- [fludarabine results in increased positive regulation of protein localization to plasma membrane] which affects the localization of MMP9 protein, in Precursor Cells, B-Lymphoid, Cell Line, Tumor (PMID 24956101)
- BCL2 inhibits the reaction [fludarabine results in decreased regulation of mitochondrial membrane potential], in Jurkat Cells (PMID 15516989)
- fludarabine results in decreased regulation of mitochondrial membrane potential, in Jurkat Cells (PMID 15516989)
- fludarabine results in decreased regulation of mitochondrial membrane potential, in T-Lymphocytes, Cell Line, Tumor (PMID 15516989)
- Acetylcysteine inhibits the reaction [[Valproic Acid co-treated with fludarabine] results in increased response to oxidative stress], in B-Lymphocytes, Tumor Cells, Cultured (PMID 19006566)
- [Valproic Acid co-treated with fludarabine] results in increased response to oxidative stress, in B-Lymphocytes, Tumor Cells, Cultured (PMID 19006566)
